Slc24a4 (MGI:MGI:2447362)
Organism: Mus musculus
Type: Gene Ontology causal activity model

Annotated activities:
- Slc24a4 has calcium, potassium:sodium antiporter activity [PMID 12379639]
- Slc24a4 has calcium:sodium antiporter activity [PMID 12379639]
Other statements:
- Slc24a4 (located in plasma membrane (part of ameloblast)) [PMID 26247047]
- Slc24a4 (located in plasma membrane) [PMID 12379639]